Hydrogen sulfide biosynthesis in Synechococcus sp. (strain ATCC 27144 / PCC 6301 / SAUG 1402/1) (Anacystis nidulans)

Class: Sulfur metabolism

Sub-pathway: sulfite from sulfate
Step 1 of 3: Sulfate adenylyltransferase, gene sat (syc1217_c), UniProt Q5N2R3, EC 2.7.7.4
  sulfate + ATP + H(+) = adenosine 5'-phosphosulfate + diphosphate [RHEA:18133]
  Evidence for the pathway: by sequence model
Step 3 of 3: Phosphoadenosine 5'-phosphosulfate reductase, gene cysH (syc1600_d), UniProt Q5N1N0, EC 1.8.4.8
  [thioredoxin]-disulfide + sulfite + adenosine 3',5'-bisphosphate + 2 H(+) = [thioredoxin]-dithiol + 3'-phosphoadenylyl sulfate [RHEA:11724]
  Location: Cytoplasm
  Evidence for the pathway: by sequence model
